rx2 (ZFIN:ZDB-GENE-990415-237)
GO-CAM causal activity model. Organism: Danio rerio.

Annotated activities:
- rx2 acts causally upstream of or within camera-type eye photoreceptor cell differentiation [PMID 19210961]